Pathway: CTP biosynthesis via de novo pathway
Organism: Methylococcus capsulatus (strain ATCC 33009 / NCIMB 11132 / Bath)

Class: Pyrimidine metabolism

Sub-pathway: UDP from UMP (UMPK route)
Step 1 of 1: Uridylate kinase, gene pyrH (MCA0569), UniProt Q60BA8, EC 2.7.4.22
  UMP + ATP = UDP + ADP [RHEA:24400]
  Regulation: Allosterically activated by GTP. Inhibited by UTP.
  Location: Cytoplasm
  Function: Catalyzes the reversible phosphorylation of UMP to UDP.
  Evidence for the pathway: by sequence model

Sub-pathway: CTP from UDP
Step 2 of 2: CTP synthase, gene pyrG (MCA2513), UniProt Q604M6, EC 6.3.4.2
  UTP + L-glutamine + ATP + H2O = CTP + L-glutamate + ADP + phosphate + 2 H(+) [RHEA:26426]
  L-glutamine + H2O = L-glutamate + NH4(+) [RHEA:15889]
  UTP + NH4(+) + ATP = CTP + ADP + phosphate + 2 H(+) [RHEA:16597]
  Regulation: Allosterically activated by GTP, when glutamine is the substrate; GTP has no effect on the reaction when ammonia is the substrate. The allosteric effector GTP functions by stabilizing the protein conformation that binds the tetrahedral intermediate(s) formed during glutamine hydrolysis. Inhibited by the product CTP, via allosteric rather than competitive inhibition.
  Function: Catalyzes the ATP-dependent amination of UTP to CTP with either L-glutamine or ammonia as the source of nitrogen. Regulates intracellular CTP levels through interactions with the four ribonucleotide triphosphates.
  Evidence for the pathway: by sequence model
